ARHGAP28 (Rho GTPase activating protein 28)
Signalling relations curated in SPIKE. Organism: Homo sapiens.

Upstream: ATM regulates (effect not stated) ARHGAP28 by phosphorylation. homolog of Mice gene IArhgap28 D 268970 [Matsuoka 2007, PMID 17525332]